An enzyme

Name of this enzyme: Deleted entry
EC 2.1.1.66
Class: Transferases > Transferring one-carbon groups > Methyltransferases

## Comment
Deleted entry: rRNA (adenosine-2'-O-)-methyltransferase. Now covered by EC 2.1.1.230, 23S rRNA (adenosine1067-2-O)-methyltransferase.

## History
EC 2.1.1.66 created 1984, deleted 2013
